Relations of Homo sapiens ITPK1 in PathBank, through Pathway Commons
The pairs below are inferred automatically from reactions and complexes. Any citations are for those, not for the pair itself.

ITPK1 catalyses a step that follows the step catalysed by ACACA; ACLY; GCK; GCLC; GCLM; NADK; PCCA; PCCB.
ITPK1 catalyses a step that precedes the step catalysed by ACACA; ADCY2; GCK; GCLC; GCLM; GNAS; MARS1; MAT2A; MAT2B; NADK; NADSYN1; PFKL; PKLR; PRPS1L1.